Type: synthetic organic

Targets:
1. fibroblast growth factor receptor 1 [FGFR1] (inhibitor, inhibition; pIC50 8.0; human; PMID 25169980)
2. fibroblast growth factor receptor 2 [FGFR2] (inhibitor, inhibition; pIC50 8.1; human; PMID 25169980)
3. fibroblast growth factor receptor 3 [FGFR3] (inhibitor, inhibition; pIC50 7.7; human; PMID 25169980)
4. fibroblast growth factor receptor 4 [FGFR4] (inhibitor, inhibition; pIC50 6.5; human; PMID 25169980)
5. platelet derived growth factor receptor beta [PDGFRB] (inhibitor, inhibition; pIC50 6.2; human; PMID 25169980)

Ligand: zoligratinib